Causal activity model. Organism: Danio rerio.

1. activity of chd7 [PMID 31051269]
   part of: myelination [PMID 31051269]
2. activity of chd7 [PMID 31051269]
   part of: neuron development [PMID 31051269]

Gene products: chd7

Model: enabled by chd7 Drer